Relations of Homo sapiens PPP1R3E in Comparative Toxicogenomics Database, through Pathway Commons
Gene-to-gene relations here were derived automatically, often by joining two papers through a shared chemical. They need not mean that one gene acts on the other.

PPP1R3E has its expression controlled by NOG [PMID 27188386].
PPP1R3E is affected by (-)-demecolcine [PMID 23649840]; FR900359 [PMID 37730182]; Lactic Acid [PMID 30851411]; N(alpha)-methyl-L-tryptophan [PMID 31054353]; Vincristine [PMID 23649840]; acrylamide [PMID 32763439]; aflatoxin B1 [PMID 27153756]; aldehyde [PMID 25014914]; aristolochic acid A [PMID 33212167]; bisphenol A [PMID 24901218]; butanal [PMID 26079696]; caffeine [PMID 35688186]; cisplatin [PMID 27392435]; cyclosporin A [PMID 27989131]; dorsomorphin [PMID 27188386]; doxorubicin [PMID 29803840]; entinostat [PMID 26272509, 27188386]; leflunomide [PMID 28988120]; methylarsonous acid [PMID 23487506]; ozone [PMID 35430440]; pentanal [PMID 26079696]; phenylmercury acetate [PMID 26272509, 27188386]; propanal [PMID 26079696]; sunitinib [PMID 31533062]; thimerosal [PMID 27188386].
PPP1R3E is affected by trichostatin A [PMID 24935251]; tunicamycin [PMID 29453283]; valproic acid [PMID 23179753, 24383497, 25979313, 26272509, 27188386, 28001369 and 1 more]; vorinostat [PMID 27188386].